Organism: Homo sapiens

Regulation collected from pathway and interaction resources:
BIRC6+RPS27A complex activates [this gene product] [SIGNOR; PMID 34199813]
BIRC6+UBA52 complex activates [this gene product] [SIGNOR; PMID 34199813]
BIRC6+UBB complex activates [this gene product] [SIGNOR; PMID 34199813]
BIRC6+UBC complex activates [this gene product] [SIGNOR; PMID 34199813]
RPS27A+UBE2A complex activates [this gene product] [SIGNOR; PMID 34199813]
RPS27A+UBE2B complex activates [this gene product] [SIGNOR; PMID 34199813]
RPS27A+UBE2C complex activates [this gene product] [SIGNOR; PMID 34199813]
RPS27A+UBE2D1 complex activates [this gene product] [SIGNOR; PMID 34199813]
RPS27A+UBE2D2 complex activates [this gene product] [SIGNOR; PMID 34199813]
RPS27A+UBE2D3 complex activates [this gene product] [SIGNOR; PMID 34199813]
RPS27A+UBE2D4 complex activates [this gene product] [SIGNOR; PMID 34199813]
RPS27A+UBE2E1 complex activates [this gene product] [SIGNOR; PMID 34199813]
RPS27A+UBE2E2 complex activates [this gene product] [SIGNOR; PMID 34199813]
RPS27A+UBE2E3 complex activates [this gene product] [SIGNOR; PMID 34199813]
RPS27A+UBE2G1 complex activates [this gene product] [SIGNOR; PMID 34199813]
RPS27A+UBE2G2 complex activates [this gene product] [SIGNOR; PMID 34199813]
RPS27A+UBE2H complex activates [this gene product] [SIGNOR; PMID 34199813]
RPS27A+UBE2I complex activates [this gene product] [SIGNOR; PMID 34199813]
RPS27A+UBE2J1 complex activates [this gene product] [SIGNOR; PMID 34199813]
RPS27A+UBE2J2 complex activates [this gene product] [SIGNOR; PMID 34199813]
RPS27A+UBE2K complex activates [this gene product] [SIGNOR; PMID 34199813]
RPS27A+UBE2L3 complex activates [this gene product] [SIGNOR; PMID 34199813]
RPS27A+UBE2L5 complex activates [this gene product] [SIGNOR; PMID 34199813]
RPS27A+UBE2L6 complex activates [this gene product] [SIGNOR; PMID 34199813]
RPS27A+UBE2M complex activates [this gene product] [SIGNOR; PMID 34199813]
RPS27A+UBE2N complex activates [this gene product] [SIGNOR; PMID 34199813]
RPS27A+UBE2NL complex activates [this gene product] [SIGNOR; PMID 34199813]
RPS27A+UBE2Q1 complex activates [this gene product] [SIGNOR; PMID 34199813]
RPS27A+UBE2Q2 complex activates [this gene product] [SIGNOR; PMID 34199813]
RPS27A+UBE2R2 complex activates [this gene product] [SIGNOR; PMID 34199813]
RPS27A+UBE2S complex activates [this gene product] [SIGNOR; PMID 34199813]
RPS27A+UBE2T complex activates [this gene product] [SIGNOR; PMID 34199813]
RPS27A+UBE2U complex activates [this gene product] [SIGNOR; PMID 34199813]
RPS27A+UBE2V1 complex activates [this gene product] [SIGNOR; PMID 34199813]
RPS27A+UBE2V2 complex activates [this gene product] [SIGNOR; PMID 34199813]
RPS27A+UBE2W complex activates [this gene product] [SIGNOR; PMID 34199813]
RPS27A+UBE2Z complex activates [this gene product] [SIGNOR; PMID 34199813]
UBA52+UBE2A complex activates [this gene product] [SIGNOR; PMID 34199813]
UBA52+UBE2B complex activates [this gene product] [SIGNOR; PMID 34199813]
UBA52+UBE2C complex activates [this gene product] [SIGNOR; PMID 34199813]
UBA52+UBE2D1 complex activates [this gene product] [SIGNOR; PMID 34199813]
UBA52+UBE2D2 complex activates [this gene product] [SIGNOR; PMID 34199813]
UBA52+UBE2D3 complex activates [this gene product] [SIGNOR; PMID 34199813]
UBA52+UBE2D4 complex activates [this gene product] [SIGNOR; PMID 34199813]
UBA52+UBE2E1 complex activates [this gene product] [SIGNOR; PMID 34199813]
UBA52+UBE2E2 complex activates [this gene product] [SIGNOR; PMID 34199813]
UBA52+UBE2E3 complex activates [this gene product] [SIGNOR; PMID 34199813]
UBA52+UBE2G1 complex activates [this gene product] [SIGNOR; PMID 34199813]
UBA52+UBE2G2 complex activates [this gene product] [SIGNOR; PMID 34199813]
UBA52+UBE2H complex activates [this gene product] [SIGNOR; PMID 34199813]
UBA52+UBE2I complex activates [this gene product] [SIGNOR; PMID 34199813]
UBA52+UBE2J1 complex activates [this gene product] [SIGNOR; PMID 34199813]
UBA52+UBE2J2 complex activates [this gene product] [SIGNOR; PMID 34199813]
UBA52+UBE2K complex activates [this gene product] [SIGNOR; PMID 34199813]
UBA52+UBE2L3 complex activates [this gene product] [SIGNOR; PMID 34199813]
UBA52+UBE2L5 complex activates [this gene product] [SIGNOR; PMID 34199813]
UBA52+UBE2L6 complex activates [this gene product] [SIGNOR; PMID 34199813]
UBA52+UBE2M complex activates [this gene product] [SIGNOR; PMID 34199813]
UBA52+UBE2N complex activates [this gene product] [SIGNOR; PMID 34199813]
UBA52+UBE2NL complex activates [this gene product] [SIGNOR; PMID 34199813]
UBA52+UBE2Q1 complex activates [this gene product] [SIGNOR; PMID 34199813]
UBA52+UBE2Q2 complex activates [this gene product] [SIGNOR; PMID 34199813]
UBA52+UBE2R2 complex activates [this gene product] [SIGNOR; PMID 34199813]
UBA52+UBE2S complex activates [this gene product] [SIGNOR; PMID 34199813]
UBA52+UBE2T complex activates [this gene product] [SIGNOR; PMID 34199813]
UBA52+UBE2U complex activates [this gene product] [SIGNOR; PMID 34199813]
UBA52+UBE2V1 complex activates [this gene product] [SIGNOR; PMID 34199813]
UBA52+UBE2V2 complex activates [this gene product] [SIGNOR; PMID 34199813]
UBA52+UBE2W complex activates [this gene product] [SIGNOR; PMID 34199813]
UBA52+UBE2Z complex activates [this gene product] [SIGNOR; PMID 34199813]
UBB+UBE2A complex activates [this gene product] [SIGNOR; PMID 34199813]
UBB+UBE2B complex activates [this gene product] [SIGNOR; PMID 34199813]
UBB+UBE2C complex activates [this gene product] [SIGNOR; PMID 34199813]
UBB+UBE2D1 complex activates [this gene product] [SIGNOR; PMID 34199813]
UBB+UBE2D2 complex activates [this gene product] [SIGNOR; PMID 34199813]
UBB+UBE2D3 complex activates [this gene product] [SIGNOR; PMID 34199813]
UBB+UBE2D4 complex activates [this gene product] [SIGNOR; PMID 34199813]
UBB+UBE2E1 complex activates [this gene product] [SIGNOR; PMID 34199813]
UBB+UBE2E2 complex activates [this gene product] [SIGNOR; PMID 34199813]
UBB+UBE2E3 complex activates [this gene product] [SIGNOR; PMID 34199813]
UBB+UBE2G1 complex activates [this gene product] [SIGNOR; PMID 34199813]
UBB+UBE2G2 complex activates [this gene product] [SIGNOR; PMID 34199813]
UBB+UBE2H complex activates [this gene product] [SIGNOR; PMID 34199813]
UBB+UBE2I complex activates [this gene product] [SIGNOR; PMID 34199813]
UBB+UBE2J1 complex activates [this gene product] [SIGNOR; PMID 34199813]
UBB+UBE2J2 complex activates [this gene product] [SIGNOR; PMID 34199813]
UBB+UBE2K complex activates [this gene product] [SIGNOR; PMID 34199813]
UBB+UBE2L3 complex activates [this gene product] [SIGNOR; PMID 34199813]
UBB+UBE2L5 complex activates [this gene product] [SIGNOR; PMID 34199813]
UBB+UBE2L6 complex activates [this gene product] [SIGNOR; PMID 34199813]
UBB+UBE2M complex activates [this gene product] [SIGNOR; PMID 34199813]
UBB+UBE2N complex activates [this gene product] [SIGNOR; PMID 34199813]
UBB+UBE2NL complex activates [this gene product] [SIGNOR; PMID 34199813]
UBB+UBE2Q1 complex activates [this gene product] [SIGNOR; PMID 34199813]
UBB+UBE2Q2 complex activates [this gene product] [SIGNOR; PMID 34199813]
UBB+UBE2R2 complex activates [this gene product] [SIGNOR; PMID 34199813]
UBB+UBE2S complex activates [this gene product] [SIGNOR; PMID 34199813]
UBB+UBE2T complex activates [this gene product] [SIGNOR; PMID 34199813]
UBB+UBE2U complex activates [this gene product] [SIGNOR; PMID 34199813]
UBB+UBE2V1 complex activates [this gene product] [SIGNOR; PMID 34199813]
UBB+UBE2V2 complex activates [this gene product] [SIGNOR; PMID 34199813]
UBB+UBE2W complex activates [this gene product] [SIGNOR; PMID 34199813]
UBB+UBE2Z complex activates [this gene product] [SIGNOR; PMID 34199813]
UBC+UBE2A complex activates [this gene product] [SIGNOR; PMID 34199813]
UBC+UBE2B complex activates [this gene product] [SIGNOR; PMID 34199813]
UBC+UBE2C complex activates [this gene product] [SIGNOR; PMID 34199813]
UBC+UBE2D1 complex activates [this gene product] [SIGNOR; PMID 34199813]
UBC+UBE2D2 complex activates [this gene product] [SIGNOR; PMID 34199813]
UBC+UBE2D3 complex activates [this gene product] [SIGNOR; PMID 34199813]
UBC+UBE2D4 complex activates [this gene product] [SIGNOR; PMID 34199813]
UBC+UBE2E1 complex activates [this gene product] [SIGNOR; PMID 34199813]
UBC+UBE2E2 complex activates [this gene product] [SIGNOR; PMID 34199813]
UBC+UBE2E3 complex activates [this gene product] [SIGNOR; PMID 34199813]
UBC+UBE2G1 complex activates [this gene product] [SIGNOR; PMID 34199813]
UBC+UBE2G2 complex activates [this gene product] [SIGNOR; PMID 34199813]
UBC+UBE2H complex activates [this gene product] [SIGNOR; PMID 34199813]
UBC+UBE2I complex activates [this gene product] [SIGNOR; PMID 34199813]
UBC+UBE2J1 complex activates [this gene product] [SIGNOR; PMID 34199813]
UBC+UBE2J2 complex activates [this gene product] [SIGNOR; PMID 34199813]
UBC+UBE2K complex activates [this gene product] [SIGNOR; PMID 34199813]
UBC+UBE2L3 complex activates [this gene product] [SIGNOR; PMID 34199813]
UBC+UBE2L5 complex activates [this gene product] [SIGNOR; PMID 34199813]
UBC+UBE2L6 complex activates [this gene product] [SIGNOR; PMID 34199813]
UBC+UBE2M complex activates [this gene product] [SIGNOR; PMID 34199813]
UBC+UBE2N complex activates [this gene product] [SIGNOR; PMID 34199813]
UBC+UBE2NL complex activates [this gene product] [SIGNOR; PMID 34199813]
UBC+UBE2Q1 complex activates [this gene product] [SIGNOR; PMID 34199813]
UBC+UBE2Q2 complex activates [this gene product] [SIGNOR; PMID 34199813]
UBC+UBE2R2 complex activates [this gene product] [SIGNOR; PMID 34199813]
UBC+UBE2S complex activates [this gene product] [SIGNOR; PMID 34199813]
UBC+UBE2T complex activates [this gene product] [SIGNOR; PMID 34199813]
UBC+UBE2U complex activates [this gene product] [SIGNOR; PMID 34199813]
UBC+UBE2V1 complex activates [this gene product] [SIGNOR; PMID 34199813]
UBC+UBE2V2 complex activates [this gene product] [SIGNOR; PMID 34199813]
UBC+UBE2W complex activates [this gene product] [SIGNOR; PMID 34199813]
UBC+UBE2Z complex activates [this gene product] [SIGNOR; PMID 34199813]
E2F4 (Transcription factor E2F4) regulates transcription of [this gene product] [HTRIdb; PMID 17531812]
MYOD1 (Myoblast determination protein 1) induces transcription of [this gene product] [SIGNOR; PMID 28067271]
Binding partners, no direction known: ASCC2 [HPRD, SPIKE; PMID 16169070]; ATP5F1C [HPRD, SPIKE; PMID 16169070]; GSR [HPRD, InnateDB, SPIKE; PMID 16169070]; HNRNPL [HPRD, SPIKE; PMID 16169070]; KIF22 [HPRD, SPIKE; PMID 16169070]; MAGED1 [HINT, HPRD, HuRI, IntAct, Lit-BM-17, SPIKE; PMID 11959851, 20864041, 32296183, 16713569]; NSMCE3 [HINT, IntAct; PMID 20864041, 30185588, 33961781]; [this gene product] [HINT, NetPath; PMID 12036302, 21513699, 36074076, 16247473]; RIBC2 [HPRD, SPIKE; PMID 16169070]; UBE2D2 [HINT, HPRD; PMID 12036302, 21461837, 36074076]; ZNF440 [HPRD, SPIKE; PMID 16169070]

Intercellular roles and location: intracellular
NetPath pathways: Transforming growth factor beta (TGF-beta) receptor

Target: PJA1
Identifier: Q8NG27
Protein name: E3 ubiquitin-protein ligase Praja-1